Text mining of the figure suggests these Homo sapiens genes: APP, BACE1, GPR3, CXCR2, NGF, EGF

Caption: Amyloidogenic and non-amyloidogenic processing of the APP. The top part of the figure shows the 2 main paths in the processing of APP, the most important elements involved, and the main alterations associated with the amyloidogenic pathway of APP. The bottom part of the figure shows potential modulators of the secretase activity (activation of receptors, growth factors, cytokines, hormones). α, α-secretase activity; β, β-secretase activity; γ, γ-secretase activity; BACE1, β-site – APP – cleaving enzyme 1; βA, amyloid β peptide; ADAM, α-secretase; APPsα and APPsβ, soluble portions produced by the effect of α- and β-secretase; C83, fragment of 83 amino acids of the carboxyl terminal portion produced by the effect of α-secretase; C99, fragment of 99 amino acids of the carboxyl terminal portion produced by effect of β-secretase; p3, peptide resulting from γ-secretase; AICD, carboxy-terminal fragment referred to as the intracellular domain of APP; T, Tau protein; mAChRs, muscarinic acetylcholine receptors; mGluR, metabotropic glutamate receptors; 5HT, serotonin receptors; CRHR1, receptor 1 of the corticotropin-releasing hormone; PAC1R, receptor 1 of pituitary adenylate cyclase; FGF, EGF, NGF, growth factors of fibroblasts, epidermis and the nervous system respectively; DOR, opioid receptor δ; A2AR, adenosine receptor 2A; β2-AR, β2 adrenergic receptor; GPR3, receptor 3 coupled to protein G; CXCR2, chemokine receptor 2.
Paper: Molecular Pathogenesis of Alzheimer's Disease: An Update. Alfredo Sanabria-Castro, et al. Ann Neurosci. 2017 May;24(1):46-54. PMC5448443, F1
Pathway figure: Amyloidogenic and non-amyloidogenic processing of the APP
